A lipid-related gene of Rattus norvegicus (LIPID MAPS Proteome Database).

Summary: involved in leukotriene synthesis; plays a role in immediate hypersensitivity response [RGD, Feb 2006]
Function: Required for leukotriene biosynthesis by ALOX5 (5- lipoxygenase). Anchors ALOX5 to the membrane. Binds arachidonic acid, and could play an essential role in the transfer of arachidonic acid to ALOX5. Binds to MK-886, a compound that blocks the biosynthesis of leukotrienes. unstructured (By similarity)
Similarity: Belongs to the MAPEG family
Subcellular Location: Nucleus membrane ; Multi-pass membrane protein . Endoplasmic reticulum membrane {ECO:0000250}; Multi-pass membrane protein .
Subunit: Homotrimer. Interacts with LTC4S and ALOX5 (By similarity)
Reactome pathways: Arachidonic acid metabolism; Metabolism; Metabolism of lipids and lipoproteins; Synthesis of 5-eicosatetraenoic acids; Synthesis of Leukotrienes (LT) and Eoxins (EX); Synthesis of Lipoxins (LX)
GO function: arachidonic acid binding (ISS); enzyme activator activity (IEA); enzyme binding (IPI); protein heterodimerization activity (IPI); protein homodimerization activity (IDA)
GO process: cellular response to calcium ion (IEA); leukotriene biosynthetic process (IDA); leukotriene production involved in inflammatory response (IEA); lipoxygenase pathway (IDA); oxidation-reduction process (IDA); positive regulation of acute inflammatory response (IMP); protein homotrimerization (IDA)
GO component: cytosol (IDA); endoplasmic reticulum (IDA); integral component of membrane (IEA); membrane (TAS); nuclear envelope (ISS); nuclear membrane (ISS)
Domains: 5-lipoxygenase-activating protein; FLAP/GST2/LTC4S, conserved site; Membrane associated eicosanoid/glutathione metabolism-like domain; Membrane-associated, eicosanoid/glutathione metabolism (MAPEG) protein

The entry described above is Alox5ap, arachidonate 5-lipoxygenase activating protein (Rattus norvegicus).